Divinyl Ether Biosynthesis (MetaCyc pathway class)

ModelSEED biochemistry holds 6 reactions in this class.

Broader classes: Fatty Acid Derivative Biosynthesis; Secondary Metabolite Biosynthesis

Pathways whose reactions all fall in this class (2):
- divinyl ether biosynthesis I (4 reactions)
- divinyl ether biosynthesis II (2 reactions)